H2-Q2 (MGI:MGI:95931)
Organism: Mus musculus
Type: Gene Ontology causal activity model

Annotated activities:
- H2-Q2 acts causally upstream of or within multicellular organism growth [PMID 8283431]
- H2-Q2 acts causally upstream of or within female pregnancy [PMID 8283431]